galactaric acid
Mus musculus, Comparative Toxicogenomics Database, MeSH C000090

Interactions in context:
- LEPR affects the abundance of galactaric acid (PMID 20567778)

Effects on cell and tissue processes:
- [Atrazine affects carbohydrate metabolic process] which results in decreased abundance of galactaric acid, in Liver (PMID 33485040)
